Selgantolimod (USAN/INN)
KEGG drug D11871

[Properties]
* Formula: C14H20FN5O
* Exact mass: 293.1652
* Mol weight: 293.34

[Efficacy]
* Antiviral, Toll-like receptor agonist

[Targets]
* TLR8 (CD288)

[Pathways of the targets]
* Neutrophil extracellular trap formation (hsa04613)
* Toll-like receptor signaling pathway (hsa04620)

[Classification]
* Target-based classification of drugs > Cytokines and receptors > Pattern recognition receptors > Toll-like receptors > TLR8 (CD288)

[Comment]
* Treatment of hepatitis B

[Cross-references]
* CAS: 2004677-13-6
* PubChem: 433774546
* PDB-CCD: U57[PDBj]
